Participants:
- a 2-acyl-sn-glycero-3-phosphocholine [2-acyl-sn-glycero-3-phosphocholine]: CHEBI:57875; formula C9H19NO7PR, charge 0; SMILES [1*]C(=O)O[C@H](CO)COP(=O)([O-])OCC[N+](C)(C)C
- a 1,2-diacyl-sn-glycero-3-phosphoethanolamine [1,2-diacyl-sn-glycero-3-phosphoethanolamine zwitterion]: CHEBI:64612; formula C7H12NO8PR2, charge 0; SMILES [1*]C(=O)OC[C@H](COP(=O)([O-])OCC[NH3+])OC([2*])=O
- a 2-acyl-sn-glycero-3-phosphoethanolamine [2-acyl-sn-glycero-3-phosphoethanolamine zwitterion]: CHEBI:65213; formula C6H13NO7PR, charge 0; SMILES *C(=O)O[C@H](CO)COP(=O)([O-])OCC[NH3+]
- a 1,2-diacyl-sn-glycero-3-phosphocholine [1,2-diacyl-sn-glycero-3-phosphocholine]: CHEBI:57643; formula C10H18NO8PR2, charge 0; SMILES [1*]C(=O)OC[C@H](COP(=O)([O-])OCC[N+](C)(C)C)OC([2*])=O
Reaction SMILES (left to right): [1*]C(=O)O[C@H](CO)COP(=O)([O-])OCC[N+](C)(C)C.[1*]C(=O)OC[C@H](COP(=O)([O-])OCC[NH3+])OC([2*])=O>>*C(=O)O[C@H](CO)COP(=O)([O-])OCC[NH3+].[1*]C(=O)OC[C@]([H])(COP(=O)([O-])OCC[N+](C)(C)C)OC([2*])=O
Status: preliminary, chemically balanced.

Literature: PMID:22605381

These participants make up RHEA:78127: a 2-acyl-sn-glycero-3-phosphocholine + a 1,2-diacyl-sn-glycero-3-phosphoethanolamine = a 2-acyl-sn-glycero-3-phosphoethanolamine + a 1,2-diacyl-sn-glycero-3-phosphocholine
